# HYPERPARATHYROIDISM 1
Organism: Homo sapiens
Source: DisGeNet, disease

Members (3):
1. CDC73, GCM2, MEN1